Purine/pyrimidine phosphoribosyltransferase
Organism: Homo sapiens
Source: UniProt family, family

Members (4):
APRT, HPRT1, PPAT, PRTFDC1